MYOCD and SRF hypothesis of AD arterial pathology
Neurovascular mechanisms and blood–brain barrier disorder in Alzheimer’s disease. Robert D. Bell, et al. Acta Neuropathol. ;118(1):103-113. PMC2853006, F3

MYOCD and SRF hypothesis of AD arterial pathology. High levels of SRF-MYOCD in AD VSMC contribute to brain hypoperfusion (white pathway) by increasing the expression of contractile proteins, such as smooth muscle (SM) α-actin, calponin, and myosin heavy chain (MHC) and by increasing the expression of genes that regulate calcium homeostasis. This leads to arterial hypercontractility, reduced resting cerebral blood flow (CBF) and attenuated CBF responses to brain activation, which ultimately creates a chronic hypoperfusion state. Furthermore, SRF-MYOCD potentiate CAA and focal brain Aβ accumulation (yellow pathway) via CArG-box dependent activation of SREBP2, which acts as transcriptional suppressor of LRP, a key Aβ clearance receptor
